One subsystem of iUMN146_1321, a genome-scale metabolic model of Escherichia coli UM146: 2 reactions and 4 genes.

reaction | equation | compartment | EC | gene rule | PMID
Penicillin transport via outer membrane porin | Penicillin G [extracellular space] <-> Penicillin G [periplasm] | several | - | UM146_16010 or UM146_12900 or UM146_10035 or UM146_05725 | -
6 aminopenicillanic acid transport via outer membrane porin | 6 Aminopenicillanic acid [extracellular space] <-> 6 Aminopenicillanic acid [periplasm] | several | - | UM146_16010 or UM146_12900 or UM146_10035 or UM146_05725 | -

Genes: UM146_16010, UM146_12900, UM146_10035, UM146_05725

Subsystem: penicillin breakdown